MNXR162895: Lipid body accumulation TAG(16:1(9Z)/16:0/18:1(9Z)); plastid to cytosol

Reaction: Triacylglycerol (16:1(9Z)/16:0/18:1(9Z)) (MNXM1094191) [side 1] = Triacylglycerol (16:1(9Z)/16:0/18:1(9Z)) (MNXM1094191) [side 2]
Mass and charge balanced. Transport between compartments.
Compounds:
- Triacylglycerol (16:1(9Z)/16:0/18:1(9Z)) (MNXM1094191; biggM:tag1619Z1601819Z)

The same reaction in each source database:
- BiGG TAG_HDE_PALM_OLEt_h (Lipid body accumulation TAG(16:1(9Z)/16:0/18:1(9Z)); plastid to cytosol): Triacylglycerol (16:1(9Z)/16:0/18:1(9Z)) [cytosol] = Triacylglycerol (16:1(9Z)/16:0/18:1(9Z)) [chloroplast]
